Kinetic measurements of one enzymatic reaction
Leptothrix cholodnii: 2-hydroxymuconate tautomerase (EC 5.3.2.6), Lcho_3339 (B1Y2E4).
  forward direction; recombinant; pH 7.3, 24 °C; concentration((4Z)-5-Chloro-2-hydroxymuconate) 1.5e-05 to 0.00012 M, kcat 350 ± 20 s^-1, concentration(unknown compound) 8.75e-09 M, kcat/Km((4Z)-5-Chloro-2-hydroxymuconate) 5.8e+06 ± 1e+06 M^-1 s^-1, Km((4Z)-5-Chloro-2-hydroxymuconate) 6e-05 ± 1e-05 M
Pseudomonas putida: 2-hydroxymuconate tautomerase (EC 5.3.2.6), xylH (Q01468).
  forward direction; recombinant; pH 7.3, 24 °C; kcat/Km((4Z)-5-Chloro-2-hydroxymuconate) 3.8e+06 ± 7e+05 M^-1 s^-1, kcat 220 ± 10 s^-1, Km((4Z)-5-Chloro-2-hydroxymuconate) 6e-05 ± 1e-05 M, concentration(unknown compound) 1.2e-08 M, concentration((4Z)-5-Chloro-2-hydroxymuconate) 1.5e-05 to 0.00012 M

Reaction: (4Z)-5-Chloro-2-hydroxymuconate <-> (4Z)-5-Chloro-2-oxo-4-hexenedioate (SABIO-RK)